Reaction: 4-Methylene-2-oxoglutarate (MNXM1369195) + NH4(+) (MNXM729302) = 4-methyl-L-glutamate(1-) (MNXM37623) + H2O (WATER)
Not balanced or not checked.
Compounds:
- 4-Methylene-2-oxoglutarate (MNXM1369195; seedM:cpd03596), C6H4O5, charge -2, SMILES CC(=CC(=O)C(=O)[O-])C(=O)[O-]
- NH4(+) (MNXM729302; chebi:28938), H4N, charge 1, SMILES [H][N+]([H])([H])[H]
- 4-methyl-L-glutamate(1-) (MNXM37623; chebi:1893), C6H10NO4, charge -1, SMILES CC(C[C@H]([NH3+])C(=O)[O-])C(=O)[O-]
- H2O (WATER; mnx:WATER), H2O, charge 0, SMILES [H]O[H]

The same reaction in each source database:
- ModelSEED: NH3 + 4 H+ + 4-Methylene-2-oxoglutarate = H2O + 4-Methyl-L-glutamate

Names: R05079

Source identifiers: ModelSEED rxn03443
MetaNetX MNXR195806
